Complex: cGMP kinase signaling complex (IP3RI, IRAG, cGKI-beta)
Species: Bos taurus
Database: CORUM
Description: The results identify IRAG as an essential NO/cGKI-dependent regulator of IP3-induced calcium release.
Cell line: smooth muscle membranes
Purification: coimmunoprecipitation; affinity chromatography technologies
Reference: PMID 10724174

Subunits (3):
- ITPR1 (inositol 1,4,5-trisphosphate receptor type 1): Inositol 1,4,5-trisphosphate receptor type 1
- PRKG1 (protein kinase cGMP-dependent 1): cGMP-dependent protein kinase 1
- IRAG1 (inositol 1,4,5-triphosphate receptor associated 1): Protein MRVI1
